FOXR1: pathway-derived functional interactions
Reactome functional interaction network. Organism: Homo sapiens.

- FOXR1 is acted on by [expression control] SPI1.